MNXR167945: reaction in the MetaNetX namespace

Reaction: 1-(9Z,12Z)-octadecadienoyl-sn-glycero-3-phosphocholine + H2O = H(+) + 1-(9Z,12Z)-octadecadienoyl-sn-glycero-3-phosphate + choline
Mass and charge balanced.
Compounds:
- 1-(9Z,12Z)-octadecadienoyl-sn-glycero-3-phosphocholine (MNXM1107799; chebi:28733), C26H50NO7P, charge 0, SMILES CCCCC/C=C\C/C=C\CCCCCCCC(=O)OC[C@@H](O)COP(=O)([O-])OCC[N+](C)(C)C
- H2O (WATER; mnx:WATER), H2O, charge 0, SMILES [H]O[H]
- H(+) (MNXM1; mnx:PROTON), H, charge 1, SMILES [H+]
- 1-(9Z,12Z)-octadecadienoyl-sn-glycero-3-phosphate (MNXM734171; chebi:74547), C21H37O7P, charge -2, SMILES CCCCC/C=C\C/C=C\CCCCCCCC(=O)OC[C@@H](O)COP(=O)([O-])[O-]
- choline (MNXM90; chebi:15354), C5H14NO, charge 1, SMILES C[N+](C)(C)CCO

The same reaction in each source database:
- Rhea 41135: 1-(9Z,12Z)-octadecadienoyl-sn-glycero-3-phosphocholine + H2O = 1-(9Z,12Z)-octadecadienoyl-sn-glycero-3-phosphate + choline + H(+)
